EC 3.2.1.111: 1,3-alpha-L-fucosidase (BRENDA)
Reaction: Hydrolysis of (1->3)-linkages between alpha-L-fucose and N-acetylglucosamine residues in glycoproteins
Class: Hydrolases > Glycosylases > Glycosidases, i.e. enzymes that hydrolyse O- and S-glycosyl compounds
Synonyms: AfcB, almond emulsin fucosidase I, alpha-L-fucosidase I, fucosidase, 1,3-alpha-L-

Yoshima, H.; Takasaki, S.; Ito-Mega, S.; Kobata, A. Purification of almond emulsin alpha-L-fucosidase I by affinity chromatography (1979), Arch. Biochem. Biophys., 194, 394-398.
Organisms: Prunus dulcis
Protein: almond
Natural substrates and products: the enzyme hydrolyzes fucose alpha-1,3 or alpha-1,4-linkages to N-acteylglucosamine
Substrates and products: lacto-N-fucopentaitol + H2O -> ?
Source tissue: emulsin
Temperature optimum: 37 °C (assay at)
Storage: frozen, retains more than 90% of activity after 1 month; storage of lyophilized enzyme preparation results in 60% loss of activity within 1 month
Purification: partial

Ogata-Arakawa, M.; Muramatsu, T.; Kobata, A. alpha-L-Fucosidases from almond emulsin: characterization of the two enzymes with different specificities (1977), Arch. Biochem. Biophys., 181, 353-358.
Organisms: Prunus dulcis
Protein: almond
Natural substrates and products: the enzyme hydrolyzes fucose alpha-1,3 or alpha-1,4-linkages to N-acteylglucosamine
Substrates and products: lacto-N-difucohexaitol + H2O -> ? (poor substrate); lacto-N-fucopentaitol + H2O -> ? (lacto-N-fucopentaitol II or III, no substrate: lacto-N-fucopentaitol I); lacto-N-fucopentaitol II + H2O -> ?; lacto-N-fucopentaitol III + H2O -> ?; no hydrolysis of fucose alpha-1,6 or alpha-1,2-linkages to N-acetylglucosamine, as in IgG glycopeptides or 2'-fucosyllactitol
Activators (+): NaCl (0.1 M, required for optimal activity)
KM: 0.095 mM for lacto-N-fucopentaitol III; 0.101 mM for lacto-N-fucopentaitol II (pH 5.0, 37°C)
Specific activity: 0.00146 µmol/min/mg
Source tissue: emulsin
pH optimum: 5.5
pH range: 4-6.8 (about half-maximal activity at pH 4 and 6.8)
Stability: major loss of activity by ion-exchange chromatography
Purification: partial

Imbert, M.J.; Glasgow, L.R.; Pizzo, S.V. Purification of an almond emulsin fucosidase on Cibacron blue-Sepharose and demonstration of its activity toward fucose-containing glycoproteins (1982), J. Biol. Chem., 257, 8205-8210.
Organisms: Prunus dulcis
Protein: almond
Substrates and products: asialoorosomucoid + H2O -> ? (specifically hydrolyzes fucose in alpha-1,3-linkage to N-acetylglucosamine of Asn-linked oligosaccharide chain branches); lactoferrin + H2O -> ? (hydrolyzes only alpha-1,3-linkages between fucose and N-acetylglucosamine); no substrates are alpha2-macroglobulin (MW 72600), bovine IgG glycopeptides or milk oligosaccharide 2'-fucosyllactose
Metals and ions: Ca2+ (slight activation); Mg2+ (slight activation); no activation by Mn2+
Inhibitors (-): Hg2+ (strong); L-fucose; malonate (above 20 mM)
Specific activity: 0.0645 µmol/min/mg
Source tissue: emulsin (commercially available)
Molecular weight: 73000 Da (gel filtration)
pH optimum: 5.3
pH range: 4.3-5.8 (about half-maximal activity at pH 4.3 and about 80% of maximal activity at pH 5.8)
Temperature optimum: 37 °C (assay at)
Stability: decreasing ionic strength inactivates; freeze-thawing results in 30% loss of initial activity
Storage: 4°C, less than 10% loss of activity within 6 months
Purification: affinity chromatography on Blue Sepharose; partial

Ashida, H.; Miyake, A.; Kiyohara, M.; Wada, J.; Yoshida, E.; Kumagai, H.; Katayama, T.; Yamamoto, K. Two distinct alpha-L-fucosidases from Bifidobacterium bifidum are essential for the utilization of fucosylated milk oligosaccharides and glycoconjugates (2009), Glycobiology, 19, 1010-1017.
Organisms: Bifidobacterium bifidum
Protein: JCM1254
Natural substrates and products: Bifidobacteria are predominant bacteria present in the intestines of breast-fed infants and offer important health benefits for the host. alpha-L-Fucosidase AfcB play essential roles in degrading alpha1,3/4-fucosylated milk oligosaccharides, respectively, and also glycoconjugates, in the gastrointestinal tracts
Substrates and products: L-Fuc-alpha-(1->2)-D-Gal-beta-(1->3)-[L-Fuc-alpha-(1->4)]-GlcNAc + H2O -> L-fucose + L-Fuc-alpha-(1->2)-D-Gal-beta-(1->3)-D-GlcNAc (i.e. Lewis b tetrasaccharide, 14% of the activity with 3-fucosyllactose); L-Fuc-alpha-(1->2)-D-Gal-beta-(1->4)-[L-Fuc-alpha-(1->3)]-D-GlcNAc + H2O -> L-fucose + L-Fuc-alpha-(1->2)-D-Gal-beta-(1->4)-D-GlcNAc (i.e. Lewis y tetrasaccharide, 128% of the activity with 3-fucosyllactose); L-Fuc-alpha-(1->3)-[D-Gal-beta-(1->4)]-D-Glc + H2O -> L-fucose + D-Gal-beta-(1->4)-D-Glc (i.e. 3-fucosyllactose); L-Fuc-alpha-(1->3)-[D-Gal-beta-(1->4)]-D-GlcNAc + H2O -> L-fucose + D-Gal-beta-(1->4)-D-GlcNAc (i.e. Lewis a trisaccharide, 160% of the activity with 3-fucosyllactose); L-Fuc-alpha-(1->3)-[D-Gal-beta-(1->4)]-D-GlcNAc-beta-(1->3)-D-Gal-beta-(1->4)-D-Glc + H2O -> L-fucose + D-Gal-beta-(1->4)-D-GlcNAc-beta-(1->3)-D-Gal-beta-(1->4)-D-Glc (i.e. lacto-N-fucopentaose III, 159% of the activity with 3-fucosyllactose); L-Fuc-alpha-(1->4)-D-Gal-beta-(1->3)-D-GlcNAc-beta-(1->3)-D-Gal-beta-(1->4)-D-Glc + H2O -> L-fucose + (i.e. lacto-N-fucopentaose II, 186% of the activity with 3-fucosyllactose); L-Fuc-alpha-(1->4)-[D-Gal-beta-(1->3)]-D-GlcNAc + H2O -> L-fucose + D-Gal-beta-(1->3)-D-GlcNAc (i.e. Lewis a trisaccharide, 166% of the activity with 3-fucosyllactose); enzyme specifically releases alpha-1,3- and alpha-1,4-linked fucosyl residues from 3-fucosyllactose, various Lewis blood group substances, and lacto-N-fucopentaose II and III. The enzyme does not act on glycoconjugates containing alpha-1,2-fucosyl residue or on synthetic alpha-fucoside, i.e. p-nitrophenyl-alpha-L-fucoside
Inhibitors (-): Co2+ (40% residual activity); Cu2+ (complete inactiviation)
kcat/KM: 0.46 mM-1 s-1 for L-Fuc-alpha-(1->3)-[D-Gal-beta-(1->4)]-D-Glc (pH 6.0, 37°C)
Function: physiological function (Bifidobacteria are predominant bacteria present in the intestines of breast-fed infants and offer important health benefits for the host. alpha-L-Fucosidase AfcB play essential roles in degrading alpha1,3/4-fucosylated milk oligosaccharides, respectively, and also glycoconjugates, in the gastrointestinal tracts)
Variants: introduction of afcB gene into the Bacterioides longum 105-A strain, which has no intrinsic alpha-L-fucosidase. The transformant is able to utilize 3-fucosyllactose and lacto-N-fucopentaose II as the sole carbon source
Subunits: dimer (2 * 160000, SDS-PAGE)
Molecular weight: 160000 Da (2 * 160000, SDS-PAGE); 350000 Da (gel filtration)
pH optimum: 5.5-6
Temperature optimum: 45 °C
pH stability: 3.5-8 (stable)
Thermal stability: 50 °C (stable below, pH 6.0)
Cloning: expression in Escherichia coli. Introduction of afcB gene into the Bacterioides longum 105-A strain, which has no intrinsic alpha-L-fucosidase. The transformant is able to utilize 3-fucosyllactose and lacto-N-fucopentaose II as the sole carbon source
Names used: AfcB

Zeuner, B.; Vuillemin, M.; Holck, J.; Muschiol, J.; Meyer, A.S. Loop engineering of an alpha-1,3/4-L-fucosidase for improved synthesis of human milk oligosaccharides (2018), Enzyme Microb. Technol., 115, 37-44 .
Organisms: Bifidobacterium bifidum, Clostridium perfringens
Protein: afcB (C5NS94) [Bifidobacterium bifidum]; A0A0H2YQI3 [Clostridium perfringens]
Substrates and products: 3-fucosyllactose + H2O -> ? [Bifidobacterium bifidum]; 3-fucosyllactose + H2O -> D-fucose + D-Gal-beta-(1->4)-D-Glc [Clostridium perfringens]; the enzyme can catalyse formation of the human milk oligosaccharide lacto-N-fucopentaose II through regioselective transfucosylation of lacto-N-tetraose with 3-fucosyllactose as donor substrate [Bifidobacterium bifidum, Clostridium perfringens]
Variants: replacement of a 23 amino acids long alpha-helical loop close to the active site of alpha-1,3/4-L-fucosidase from Bifidobacterium bifidum with the corresponding 17-amino acid alpha-helical loop of alpha-1,3/4-L-fucosidase from Clostridium perfringens results in almost complete abolishment of the hydrolytic activity on 3-fucosyllactose (6000 times lower hydrolytic activity than wild-type enzyme from Bifidobacterium bifidum), while the transfucosylation activity is lowered one order of magnitude. The loop engineering results in an alpha-1,3/4-L-fucosidase with transfucosylation activity reaching molar yields of lacto-N-fucopentaose II of 39% on 3-fucosyllactose and negligible product hydrolysis. This is almost 3times higher than the yield obtained with wild-type enzyme from Bifidobacterium bifidum (14%) and comparable to that obtained with alpha-1,3/4-L-fucosidase from Clostridium perfringens (50%) [Bifidobacterium bifidum, Clostridium perfringens]
Cloning: expressed in Escherichia coli BL21 (DE3) [Bifidobacterium bifidum, Clostridium perfringens]
Names used: alpha-1,3/4-L-fucosidase [Bifidobacterium bifidum, Clostridium perfringens]; BbAfcB [Bifidobacterium bifidum]; CpAfc2 [Clostridium perfringens]

Saumonneau, A.; Champion, E.; Peltier-Pain, P.; Molnar-Gabor, D.; Hendrickx, J.; Tran, V.; Hederos, M.; Dekany, G.; Tellier, C. Design of an alpha-L-transfucosidase for the synthesis of fucosylated HMOs (2016), Glycobiology, 26, 261-269 .
Organisms: Bifidobacterium longum subsp. infantis, Bifidobacterium longum subsp. infantis ATCC 15697
Protein: Blon_2336 (B7GNN8) [Bifidobacterium longum subsp. infantis, Bifidobacterium longum subsp. infantis ATCC 15697]
Substrates and products: 3-O-fucosyllactose + 2'-fucosyllactose -> lactodifucotetraose + ? [Bifidobacterium longum subsp. infantis, Bifidobacterium longum subsp. infantis ATCC 15697]; 3-O-fucosyllactose + lacto-N-fucopentaose I -> lacto-N-difucohexaose + lactose [Bifidobacterium longum subsp. infantis, Bifidobacterium longum subsp. infantis ATCC 15697]; 3-O-fucosyllactose + lacto-N-neotetraose -> lacto-N-fucopentaose III + lactose [Bifidobacterium longum subsp. infantis, Bifidobacterium longum subsp. infantis ATCC 15697]; 3-O-fucosyllactose + lacto-N-tetraose -> lacto-N-fucopentaose-II + lactose [Bifidobacterium longum subsp. infantis, Bifidobacterium longum subsp. infantis ATCC 15697]
Variants: F34H/L321P (the mutant exhibits increased transfucosylation activity compared to the wild type enzyme) [Bifidobacterium longum subsp. infantis]; F34I/L321P (the mutant exhibits increased transfucosylation activity compared to the wild type enzyme) [Bifidobacterium longum subsp. infantis]; F34Y/L321P (the mutant exhibits increased transfucosylation activity compared to the wild type enzyme) [Bifidobacterium longum subsp. infantis]; L321P (the mutant exhibits increased transfucosylation activity compared to the wild type enzyme) [Bifidobacterium longum subsp. infantis]
Cloning: expressed in Escherichia XL1 blue cells [Bifidobacterium longum subsp. infantis]
Purification: Ni-NTA column chromatography [Bifidobacterium longum subsp. infantis]
Names used: AfcB [Bifidobacterium longum subsp. infantis]; alpha(1,3/4)-transfucosidase [Bifidobacterium longum subsp. infantis]; alphafuc [Bifidobacterium longum subsp. infantis]

Li, T.; Li, M.; Hou, L.; Guo, Y.; Wang, L.; Sun, G.; Chen, L. Identification and characterization of a core fucosidase from the bacterium Elizabethkingia meningoseptica (2018), J. Biol. Chem., 293, 1243-1258 .
Organisms: Elizabethkingia meningoseptica, Elizabethkingia meningoseptica FMS-007
Substrates and products: 3-fucosyllactose + H2O -> L-fucose + lactose (1328.6% activity compared to 4-nitrophenyl alpha-L-fucoside) [Elizabethkingia meningoseptica, Elizabethkingia meningoseptica FMS-007]; 4-nitrophenyl alpha-L-fucoside + H2O -> 4-nitrophenol + L-fucose (100% activity) [Elizabethkingia meningoseptica, Elizabethkingia meningoseptica FMS-007]; 4-nitrophenyl fucoside + H2O -> 4-nitrophenol + L-fucose [Elizabethkingia meningoseptica, Elizabethkingia meningoseptica FMS-007]; horseradish type VI horseradish peroxidase + H2O -> ? [Elizabethkingia meningoseptica, Elizabethkingia meningoseptica FMS-007]; Lewis X trisaccharide + H2O -> ? (15448.5% activity compared to 4-nitrophenyl alpha-L-fucoside) [Elizabethkingia meningoseptica]; no activity with 4-nitrophenyl beta-L-fucoside, 4-nitrophenyl beta-D-fucoside, 4-nitrophenyl beta-D-glucoside, 4-nitrophenyl alpha-D-glucoside, 4-nitrophenyl alpha-D-galactoside, 4-nitrophenyl beta-D-galactoside, 4-nitrophenyl beta-D-lactoside, 4-nitrophenyl beta-D-xyloside, 4-nitrophenyl alpha-D-xyloside, 4-nitrophenyl beta-D-mannoside, 4-nitrophenyl alpha-D-mannoside, 4-nitrophenyl alpha-D-N-acetyl-glucoside, 4-nitrophenyl beta-D-N-acetyl-glucoside, 4-nitrophenyl alpha-D-N-acetyl-galactoside, 4-nitrophenyl beta-D-N-acetyl-galactoside, and 4-nitrophenyl alpha-D-N-acetyl-neuraminide. The enzyme is also inactive against 2'-fucsoyllactose, 6-fucosyl-N-acetylglucosamine, 6-fucosyl-N,N'-diacetylchitobiose, and Lewis A trisaccharide [Elizabethkingia meningoseptica, Elizabethkingia meningoseptica FMS-007]; phospholipase A2 + H2O -> ? [Elizabethkingia meningoseptica]
Metals and ions: Mg2+, Mn2+, Ca2+, Ni2+, Fe2+, and Cd2+ have no significant effect on the enzymatic activity [Elizabethkingia meningoseptica]
Activators (+): EDTA (115.2% activity at 5 mM) [Elizabethkingia meningoseptica]
Inhibitors (-): Cu2+ (14.6% residual activity at 1 mM) [Elizabethkingia meningoseptica]; deoxyfuconojirimycin (about 15% residual activity at 0.5 mM) [Elizabethkingia meningoseptica]; not inhibited by EDTA, urea or dithiothreitol [Elizabethkingia meningoseptica]; p-chloromercuribenzoate (0.5% residual activity at 0.5 mM) [Elizabethkingia meningoseptica]; SDS (0.1% (w/v) SDS almost inactivates the enzyme) [Elizabethkingia meningoseptica]; Zn2+ (87% residual activity at 1 mM) [Elizabethkingia meningoseptica]
KM: 0.5 mM for 4-nitrophenyl alpha-L-fucoside (mutant enzyme C317A, at pH 4.6 and 37°C) [Elizabethkingia meningoseptica]; 0.5 mM for 4-nitrophenyl alpha-L-fucoside (mutant enzyme C467S, at pH 4.6 and 37°C) [Elizabethkingia meningoseptica]; 0.6 mM for 4-nitrophenyl alpha-L-fucoside (mutant enzyme C317S, at pH 4.6 and 37°C) [Elizabethkingia meningoseptica]; 0.6 mM for 4-nitrophenyl alpha-L-fucoside (mutant enzyme C73S, at pH 4.6 and 37°C) [Elizabethkingia meningoseptica]; 0.6 mM for 4-nitrophenyl alpha-L-fucoside (wild type enzyme, at pH 4.6 and 37°C) [Elizabethkingia meningoseptica]; 1.2 mM for 4-nitrophenyl alpha-L-fucoside (mutant enzyme E302A, at pH 4.6 and 37°C) [Elizabethkingia meningoseptica]; 1.3 mM for 4-nitrophenyl alpha-L-fucoside (mutant enzyme 249DELTA265, at pH 4.6 and 37°C) [Elizabethkingia meningoseptica]; 1.3 mM for Lewis X trisaccharide (wild type enzyme, at pH 4.6 and 37°C) [Elizabethkingia meningoseptica]; 1.5 mM for Lewis X trisaccharide (mutant enzyme C467S, at pH 4.6 and 37°C) [Elizabethkingia meningoseptica]; 2 mM for 3-fucosyllactose (mutant enzyme C467S, at pH 4.6 and 37°C) [Elizabethkingia meningoseptica]; 2.3 mM for 3-fucosyllactose (wild type enzyme, at pH 4.6 and 37°C) [Elizabethkingia meningoseptica]; 2.6 mM for Lewis X trisaccharide (mutant enzyme C73S, at pH 4.6 and 37°C) [Elizabethkingia meningoseptica]; 2.8 mM for Lewis X trisaccharide (mutant enzyme E315A, at pH 4.6 and 37°C) [Elizabethkingia meningoseptica]; 3 mM for 3-fucosyllactose (mutant enzyme C317A, at pH 4.6 and 37°C) [Elizabethkingia meningoseptica]; 3.3 mM for Lewis X trisaccharide (mutant enzyme C317A, at pH 4.6 and 37°C) [Elizabethkingia meningoseptica]; 4.1 mM for 3-fucosyllactose (mutant enzyme 249DELTA265, at pH 4.6 and 37°C) [Elizabethkingia meningoseptica]; 4.1 mM for Lewis X trisaccharide (mutant enzyme C317S, at pH 4.6 and 37°C) [Elizabethkingia meningoseptica]; 5.1 mM for 3-fucosyllactose (mutant enzyme E315A, at pH 4.6 and 37°C) [Elizabethkingia meningoseptica]; 5.3 mM for 3-fucosyllactose (mutant enzyme C73S, at pH 4.6 and 37°C) [Elizabethkingia meningoseptica]; 6.9 mM for 3-fucosyllactose (mutant enzyme C317S, at pH 4.6 and 37°C) [Elizabethkingia meningoseptica]; 9.7 mM for Lewis X trisaccharide (mutant enzyme D242A, at pH 4.6 and 37°C) [Elizabethkingia meningoseptica]; 12.8 mM for Lewis X trisaccharide (mutant enzyme E302A, at pH 4.6 and 37°C) [Elizabethkingia meningoseptica]; 13.2 mM for Lewis X trisaccharide (mutant enzyme 249DELTA265, at pH 4.6 and 37°C) [Elizabethkingia meningoseptica]; 17.4 mM for 4-nitrophenyl alpha-L-fucoside (mutant enzyme D242A, at pH 4.6 and 37°C) [Elizabethkingia meningoseptica]
kcat: 0.00037 s-1 for 4-nitrophenyl alpha-L-fucoside (mutant enzyme E302A, at pH 4.6 and 37°C) [Elizabethkingia meningoseptica]; 0.0004 s-1 for 4-nitrophenyl alpha-L-fucoside (mutant enzyme D242A, at pH 4.6 and 37°C) [Elizabethkingia meningoseptica]; 0.013 s-1 for 4-nitrophenyl alpha-L-fucoside (mutant enzyme C317A, at pH 4.6 and 37°C) [Elizabethkingia meningoseptica]; 0.018 s-1 for 3-fucosyllactose (mutant enzyme E315A, at pH 4.6 and 37°C) [Elizabethkingia meningoseptica]; 0.022 s-1 for 4-nitrophenyl alpha-L-fucoside (mutant enzyme 249DELTA265, at pH 4.6 and 37°C) [Elizabethkingia meningoseptica]; 0.062 s-1 for 4-nitrophenyl alpha-L-fucoside (mutant enzyme C317S, at pH 4.6 and 37°C) [Elizabethkingia meningoseptica]; 0.078 s-1 for Lewis X trisaccharide (mutant enzyme E315A, at pH 4.6 and 37°C) [Elizabethkingia meningoseptica]; 0.082 s-1 for Lewis X trisaccharide (mutant enzyme D242A, at pH 4.6 and 37°C) [Elizabethkingia meningoseptica]; 0.127 s-1 for 4-nitrophenyl alpha-L-fucoside (mutant enzyme C467S, at pH 4.6 and 37°C) [Elizabethkingia meningoseptica]; 0.14 s-1 for 4-nitrophenyl alpha-L-fucoside (wild type enzyme, at pH 4.6 and 37°C) [Elizabethkingia meningoseptica]; 0.143 s-1 for 4-nitrophenyl alpha-L-fucoside (mutant enzyme C73S, at pH 4.6 and 37°C) [Elizabethkingia meningoseptica]; 0.23 s-1 for Lewis X trisaccharide (mutant enzyme E302A, at pH 4.6 and 37°C) [Elizabethkingia meningoseptica]; 1.34 s-1 for 3-fucosyllactose (mutant enzyme C317A, at pH 4.6 and 37°C) [Elizabethkingia meningoseptica]; 1.35 s-1 for 3-fucosyllactose (mutant enzyme 249DELTA265, at pH 4.6 and 37°C) [Elizabethkingia meningoseptica]; 3.55 s-1 for 3-fucosyllactose (mutant enzyme C317S, at pH 4.6 and 37°C) [Elizabethkingia meningoseptica]; 3.87 s-1 for 3-fucosyllactose (mutant enzyme C73S, at pH 4.6 and 37°C) [Elizabethkingia meningoseptica]; 3.99 s-1 for 3-fucosyllactose (mutant enzyme C467S, at pH 4.6 and 37°C) [Elizabethkingia meningoseptica]; 4.12 s-1 for 3-fucosyllactose (wild type enzyme, at pH 4.6 and 37°C) [Elizabethkingia meningoseptica]; 9.075 s-1 for Lewis X trisaccharide (mutant enzyme C317A, at pH 4.6 and 37°C) [Elizabethkingia meningoseptica]; 21.55 s-1 for Lewis X trisaccharide (wild type enzyme, at pH 4.6 and 37°C) [Elizabethkingia meningoseptica]; 23.83 s-1 for Lewis X trisaccharide (mutant enzyme 249DELTA265, at pH 4.6 and 37°C) [Elizabethkingia meningoseptica]; 25.43 s-1 for Lewis X trisaccharide (mutant enzyme C467S, at pH 4.6 and 37°C) [Elizabethkingia meningoseptica]; 29.07 s-1 for Lewis X trisaccharide (mutant enzyme C317S, at pH 4.6 and 37°C) [Elizabethkingia meningoseptica]; 34.47 s-1 for Lewis X trisaccharide (mutant enzyme C73S, at pH 4.6 and 37°C) [Elizabethkingia meningoseptica]
kcat/KM: 0.000023 mM-1 s-1 for 4-nitrophenyl alpha-L-fucoside (mutant enzyme D242A, at pH 4.6 and 37°C) [Elizabethkingia meningoseptica]; 0.000317 mM-1 s-1 for 4-nitrophenyl alpha-L-fucoside (mutant enzyme E302A, at pH 4.6 and 37°C) [Elizabethkingia meningoseptica]; 0.0033 mM-1 s-1 for 3-fucosyllactose (mutant enzyme E315A, at pH 4.6 and 37°C) [Elizabethkingia meningoseptica]; 0.0083 mM-1 s-1 for Lewis X trisaccharide (mutant enzyme D242A, at pH 4.6 and 37°C) [Elizabethkingia meningoseptica]; 0.017 mM-1 s-1 for 4-nitrophenyl alpha-L-fucoside (mutant enzyme 249DELTA265, at pH 4.6 and 37°C) [Elizabethkingia meningoseptica]; 0.0183 mM-1 s-1 for Lewis X trisaccharide (mutant enzyme E302A, at pH 4.6 and 37°C) [Elizabethkingia meningoseptica]; 0.027 mM-1 s-1 for 4-nitrophenyl alpha-L-fucoside (mutant enzyme C317A, at pH 4.6 and 37°C) [Elizabethkingia meningoseptica]; 0.0283 mM-1 s-1 for Lewis X trisaccharide (mutant enzyme E315A, at pH 4.6 and 37°C) [Elizabethkingia meningoseptica]; 0.1 mM-1 s-1 for 4-nitrophenyl alpha-L-fucoside (mutant enzyme C317S, at pH 4.6 and 37°C) [Elizabethkingia meningoseptica]; 0.222 mM-1 s-1 for 4-nitrophenyl alpha-L-fucoside (mutant enzyme C73S, at pH 4.6 and 37°C) [Elizabethkingia meningoseptica]; 0.232 mM-1 s-1 for 4-nitrophenyl alpha-L-fucoside (wild type enzyme, at pH 4.6 and 37°C) [Elizabethkingia meningoseptica]; 0.248 mM-1 s-1 for 4-nitrophenyl alpha-L-fucoside (mutant enzyme C467S, at pH 4.6 and 37°C) [Elizabethkingia meningoseptica]; 0.328 mM-1 s-1 for 3-fucosyllactose (mutant enzyme 249DELTA265, at pH 4.6 and 37°C) [Elizabethkingia meningoseptica]; 0.45 mM-1 s-1 for 3-fucosyllactose (mutant enzyme C317A, at pH 4.6 and 37°C) [Elizabethkingia meningoseptica]; 0.512 mM-1 s-1 for 3-fucosyllactose (mutant enzyme C317S, at pH 4.6 and 37°C) [Elizabethkingia meningoseptica]; 0.723 mM-1 s-1 for 3-fucosyllactose (mutant enzyme C73S, at pH 4.6 and 37°C) [Elizabethkingia meningoseptica]; 1.78 mM-1 s-1 for 3-fucosyllactose (wild type enzyme, at pH 4.6 and 37°C) [Elizabethkingia meningoseptica]; 1.81 mM-1 s-1 for Lewis X trisaccharide (mutant enzyme 249DELTA265, at pH 4.6 and 37°C) [Elizabethkingia meningoseptica]; 2.035 mM-1 s-1 for 3-fucosyllactose (mutant enzyme C467S, at pH 4.6 and 37°C) [Elizabethkingia meningoseptica]; 2.77 mM-1 s-1 for Lewis X trisaccharide (mutant enzyme C317A, at pH 4.6 and 37°C) [Elizabethkingia meningoseptica]; 7.04 mM-1 s-1 for Lewis X trisaccharide (mutant enzyme C317S, at pH 4.6 and 37°C) [Elizabethkingia meningoseptica]; 13.06 mM-1 s-1 for Lewis X trisaccharide (mutant enzyme C73S, at pH 4.6 and 37°C) [Elizabethkingia meningoseptica]; 16.12 mM-1 s-1 for Lewis X trisaccharide (wild type enzyme, at pH 4.6 and 37°C) [Elizabethkingia meningoseptica]; 17.41 mM-1 s-1 for Lewis X trisaccharide (mutant enzyme C467S, at pH 4.6 and 37°C) [Elizabethkingia meningoseptica]
Variants: 249DELTA265 (the mutant shows decreased activity with 4-nitrophenyl alpha-L-fucoside (14fold) 3-fucosyllactose (5fold) and Lewis X trisaccharide (9fold) compared to the wild type enzyme) [Elizabethkingia meningoseptica]; C317A (the mutant shows decreased activity with 4-nitrophenyl alpha-L-fucoside (9fold) 3-fucosyllactose (4fold) and Lewis X trisaccharide (6fold) compared to the wild type enzyme) [Elizabethkingia meningoseptica]; C317S (the mutant shows decreased activity with 4-nitrophenyl alpha-L-fucoside (2fold) 3-fucosyllactose (3fold) and Lewis X trisaccharide (2fold) compared to the wild type enzyme) [Elizabethkingia meningoseptica]; C467S (the mutant shows decreased activity with 4-nitrophenyl alpha-L-fucoside (0.9fold) 3-fucosyllactose (0.9fold) and Lewis X trisaccharide (9fold) compared to the wild type enzyme) [Elizabethkingia meningoseptica]; C73S (the mutant shows wild type activity with 4-nitrophenyl alpha-L-fucoside and Lewis X trisaccharide and shows decreased activity with 3-fucosyllactose (2fold) compared to the wild type enzyme) [Elizabethkingia meningoseptica]; D242A (the mutant is inactive with 3-fucosyllactose and shows decreased activity with 4-nitrophenyl alpha-L-fucoside (10000fold) and Lewis X trisaccharide (1928fold) compared to the wild type enzyme) [Elizabethkingia meningoseptica]; E302A (the mutant is inactive with 3-fucosyllactose and shows decreased activity with 4-nitrophenyl alpha-L-fucoside (736fold) and Lewis X trisaccharide (900fold) compared to the wild type enzyme) [Elizabethkingia meningoseptica]; E315A (the mutant is inactive with 4-nitrophenyl alpha-L-fucoside and shows decreased activity with 3-fucosyllactose (473fold) and Lewis X trisaccharide (585fold) compared to the wild type enzyme) [Elizabethkingia meningoseptica]
Subunits: x * 52000, SDS-PAGE [Elizabethkingia meningoseptica]
pH optimum: 4.6 [Elizabethkingia meningoseptica]
pH range: 4-6 (about 85% activity at pH 4.0, about 60% activity at pH 5.0, about 45% activity at pH 6.0) [Elizabethkingia meningoseptica]
Temperature optimum: 55 °C [Elizabethkingia meningoseptica]
Temperature range: 40-60 °C (more than 60% activity between 40 and 60°C) [Elizabethkingia meningoseptica]
pH stability: 2.5-3 (the enzyme is unstable at pH values less than 3.0) [Elizabethkingia meningoseptica]
Thermal stability: 55 °C (the enzyme quickly loses its hydrolytic activity at 55°C) [Elizabethkingia meningoseptica]
Cloning: expressed in Escherichia coli BL21(DE3) cells [Elizabethkingia meningoseptica]
Purification: nickel-Sepharose 6 column chromatography [Elizabethkingia meningoseptica]
Names used: cFase I [Elizabethkingia meningoseptica]; core fucosidase I [Elizabethkingia meningoseptica]